MNXR117465: RXN-12281.c

Reaction: H(+) (MNXM1) + acrolein (MNXM2345) + NADPH (MNXM738702) = NADP(+) (MNXM5) + propanal (MNXM821)
Mass and charge balanced.
Compounds:
- H(+) (MNXM1; mnx:PROTON), H, charge 1, SMILES [H+]
- acrolein (MNXM2345; chebi:15368), C3H4O, charge 0, SMILES C=CC=O
- NADPH (MNXM738702; chebi:57783), C21H26N7O17P3, charge -4, SMILES NC(=O)C1=CN([C@@H]2O[C@H](COP(=O)([O-])OP(=O)([O-])OC[C@H]3O[C@@H](N4C=NC5=C4N=CN=C5N)[C@H](OP(=O)([O-])[O-])[C@@H]3O)[C@@H](O)[C@H]2O)C=CC1
- NADP(+) (MNXM5; chebi:58349), C21H25N7O17P3, charge -3, SMILES NC(=O)C1=CC=C[N+]([C@@H]2O[C@H](COP(=O)([O-])OP(=O)([O-])OC[C@H]3O[C@@H](N4C=NC5=C4N=CN=C5N)[C@H](OP(=O)([O-])[O-])[C@@H]3O)[C@@H](O)[C@H]2O)=C1
- propanal (MNXM821; chebi:17153), C3H6O, charge 0, SMILES CCC=O
EC numbers: 1.3.1; 1.3.1.-

The same reaction in each source database:
- MetaCyc RXN-12281: acrolein + NADPH + H+ => 1-propanal + NADP+
- Rhea 64716: propanal + NADP(+) = acrolein + NADPH + H(+)
- SABIO-RK 15377: H+ + NADPH + Acrolein = NADP+ + Propanal
- ModelSEED rxn22745 (RXN-12281.c): NADPH + H+ + Propenal = NADP + Propanal
- ModelSEED rxn22746 (RXN-12281.d): NADPH + H+ + Propenal = NADP + Propanal
